Organism: Pseudomonas aeruginosa PAO1
Location: Cytoplasmic Membrane
General function: transport

Gene Ontology
Component: plasma membrane
Process: transport

Protein: hypothetical protein (PA2431)